A KEGG ortholog group

[Reactions catalysed]
  2 Geranylgeranyl diphosphate <=> Diphosphate + Prephytoene diphosphate (R02065)
  Prephytoene diphosphate <=> Diphosphate + 15-cis-Phytoene (R04218)
  Prephytoene diphosphate <=> all-trans-Phytoene + Diphosphate (R07270)
  2 Geranylgeranyl diphosphate <=> 15-cis-Phytoene + 2 Diphosphate (R10177)

[Pathways]
  Carotenoid biosynthesis (map00906)
  Metabolic pathways (map01100)
  Biosynthesis of secondary metabolites (map01110)

[Modules]
  Lycopene biosynthesis, geranylgeranyl-PP => lycopene (M00097)

[Functional classification]
  KEGG Orthology (KO) > Brite Hierarchies > Protein families: metabolism > Prenyltransferases
  Enzymes > 2. Transferases > 2.5  Transferring alkyl or aryl groups, other than methyl groups > 2.5.1  Transferring alkyl or aryl groups, other than methyl groups (only sub-subclass identified to date) > 2.5.1.32  this ortholog
  Prenyltransferases > Terpene biosynthesis > Squalene/phytoene synthase

The ortholog described above: 15-cis-phytoene synthase
KEGG ortholog K02291
Symbol: crtB
EC: 2.5.1.32

[Genes in model organisms]
  Arabidopsis thaliana (thale cress): PSY
  Bacillus subtilis subsp. subtilis 168: yisP
  Oryza sativa japonica (Japanese rice): OsJ_22735, OsPSY3, OsPSY2
  Mycobacterium tuberculosis H37Rv: phyA
  Synechocystis sp. PCC 6803: pys

[Cross-references]
  COG: COG1562
  GO: 0016767 0046905

[References]
  Scolnik PA and Bartley GE. Nucleotide sequence of an Arabidopsis cDNA for phytoene synthase. Plant Physiol 104:1471-2 (1994) PMID:8016277
  Lang HP et al. Early steps in carotenoid biosynthesis: sequences and transcriptional analysis of the crtI and crtB genes of Rhodobacter sphaeroides and overexpression and reactivation of crtI in Escherichia coli and R. sphaeroides. J Bacteriol 176:3859-69 (1994) PMID:8021167
  Hoshino T et al. Molecular cloning and sequence analysis of the crtB gene of Thermus thermophilus HB27, an extreme thermophile producing carotenoid pigments. Appl Environ Microbiol 59:3150-3 (1993) PMID:8215386
  Iwata-Reuyl D et al. Bacterial phytoene synthase: molecular cloning, expression, and characterization of Erwinia herbicola phytoene synthase. Biochemistry 42:3359-65 (2003) doi:10.1021/bi0206614
